Curated chemical-gene interactions, Comparative Toxicogenomics Database
Organism: Homo sapiens

The compound results in increased expression of protein:
- NFE2L2, PTGS2 (PMID 23712098)
- CDKN1A (PMID 30555576)

The compound results in increased degradation of protein:
- ALB (PMID 11322927)
- NFKBIA (PMID 23712098)

The compound results in increased oxidation of protein:
- APOA1, APOA2 (PMID 12576517)

The compound results in decreased activity of protein:
- CAT, G6PD (PMID 12628296)

The compound results in increased expression of mRNA:
- HMOX1, NQO1 (PMID 28264691)

The compound affects the localization of protein:
- RELA (PMID 23712098)

The compound results in decreased expression of protein:
- SIRT3 (PMID 30555576)

The compound results in increased phosphorylation of protein:
- TP53 (PMID 30555576)

Interactions in context:
- ADORA2A protein promotes the reaction [the compound results in decreased expression of SIRT3 protein] (PMID 30555576)
- ADORA2A protein promotes the reaction [the compound results in increased expression of CDKN1A protein] (PMID 30555576)
- ADORA2A protein promotes the reaction [the compound results in increased phosphorylation of TP53 protein] (PMID 30555576)
- ADORA2A protein results in decreased susceptibility to the compound (PMID 30555576)
- [ADORA2A protein results in decreased susceptibility to the compound] which results in increased cleavage of MAP1LC3B protein (PMID 30555576)
- [ADORA2A protein results in decreased susceptibility to the compound] which results in increased expression of BECN1 protein (PMID 30555576)
- 6-hydroxy-2,5,7,8-tetramethylchroman-2-carboxylic acid inhibits the reaction [the compound results in increased degradation of ALB protein] (PMID 11322927)
- Chlorogenic Acid affects the reaction [the compound results in increased degradation of ALB protein] (PMID 11322927)
- Quercetin promotes the reaction [the compound results in increased degradation of ALB protein] (PMID 11322927)
- [Butylated Hydroxytoluene co-treated with Pentetic Acid] inhibits the reaction [the compound results in increased oxidation of APOA1 protein] (PMID 12576517)
- Butylated Hydroxytoluene inhibits the reaction [the compound results in increased oxidation of APOA1 protein] (PMID 12576517)
- Pentetic Acid inhibits the reaction [the compound results in increased oxidation of APOA1 protein] (PMID 12576517)
- [Butylated Hydroxytoluene co-treated with Pentetic Acid] inhibits the reaction [the compound results in increased oxidation of APOA2 protein] (PMID 12576517)
- Butylated Hydroxytoluene inhibits the reaction [the compound results in increased oxidation of APOA2 protein] (PMID 12576517)
- Pentetic Acid inhibits the reaction [the compound results in increased oxidation of APOA2 protein] (PMID 12576517)
- 2-(4-(2-carboxyethyl)phenethylamino)-5'-N-ethylcarboxamidoadenosine inhibits the reaction [Caffeine inhibits the reaction [the compound results in increased expression of CDKN1A protein]] (PMID 30555576)
- 3-methyladenine inhibits the reaction [Caffeine inhibits the reaction [the compound results in increased expression of CDKN1A protein]] (PMID 30555576)
- 5-amino-7-(2-phenylethyl)-2-(2-furyl)pyrazolo(4,3-e)-1,2,4-triazolo(1,5-c)pyrimidine inhibits the reaction [the compound results in increased expression of CDKN1A protein] (PMID 30555576)
- Acetylcysteine inhibits the reaction [the compound results in increased expression of CDKN1A protein] (PMID 30555576)
- Caffeine inhibits the reaction [the compound results in increased expression of CDKN1A protein] (PMID 30555576)
- Sirolimus inhibits the reaction [the compound results in increased expression of CDKN1A protein] (PMID 30555576)
- Sirolimus promotes the reaction [Caffeine inhibits the reaction [the compound results in increased expression of CDKN1A protein]] (PMID 30555576)
- SIRT3 protein promotes the reaction [Caffeine inhibits the reaction [the compound results in increased expression of CDKN1A protein]] (PMID 30555576)
- [lucidone co-treated with the compound] results in increased expression of HMOX1 protein (PMID 23712098)
- [lucidone co-treated with the compound] affects the localization of and results in increased activity of NFE2L2 protein (PMID 23712098)
- lucidone promotes the reaction [the compound results in increased expression of NFE2L2 protein] (PMID 23712098)
- lucidone inhibits the reaction [the compound results in increased degradation of NFKBIA protein] (PMID 23712098)
- the compound promotes the reaction [PTGS2 protein results in increased chemical synthesis of Dinoprostone] (PMID 23712098)
- lucidone inhibits the reaction [the compound promotes the reaction [PTGS2 protein results in increased chemical synthesis of Dinoprostone]] (PMID 23712098)
- lucidone inhibits the reaction [the compound results in increased expression of PTGS2 protein] (PMID 23712098)
- lucidone inhibits the reaction [the compound affects the localization of RELA protein] (PMID 23712098)
- 2-(4-(2-carboxyethyl)phenethylamino)-5'-N-ethylcarboxamidoadenosine inhibits the reaction [Caffeine inhibits the reaction [the compound results in decreased expression of SIRT3 protein]] (PMID 30555576)
- 5-amino-7-(2-phenylethyl)-2-(2-furyl)pyrazolo(4,3-e)-1,2,4-triazolo(1,5-c)pyrimidine inhibits the reaction [the compound results in decreased expression of SIRT3 protein] (PMID 30555576)
- Caffeine inhibits the reaction [the compound results in decreased expression of SIRT3 protein] (PMID 30555576)
- SIRT3 protein promotes the reaction [Caffeine inhibits the reaction [the compound results in increased phosphorylation of TP53 protein]] (PMID 30555576)
- 2-(4-(2-carboxyethyl)phenethylamino)-5'-N-ethylcarboxamidoadenosine inhibits the reaction [Caffeine inhibits the reaction [the compound results in increased phosphorylation of TP53 protein]] (PMID 30555576)
- 3-methyladenine inhibits the reaction [Caffeine inhibits the reaction [the compound results in increased phosphorylation of TP53 protein]] (PMID 30555576)
- 5-amino-7-(2-phenylethyl)-2-(2-furyl)pyrazolo(4,3-e)-1,2,4-triazolo(1,5-c)pyrimidine inhibits the reaction [the compound results in increased phosphorylation of TP53 protein] (PMID 30555576)
- Acetylcysteine inhibits the reaction [the compound results in increased phosphorylation of TP53 protein] (PMID 30555576)
- Caffeine inhibits the reaction [the compound results in increased phosphorylation of TP53 protein] (PMID 30555576)
- Sirolimus inhibits the reaction [the compound results in increased phosphorylation of TP53 protein] (PMID 30555576)
- Sirolimus promotes the reaction [Caffeine inhibits the reaction [the compound results in increased phosphorylation of TP53 protein]] (PMID 30555576)

Effects on cell and tissue processes:
- [the compound results in increased negative regulation of peptidyl-threonine phosphorylation] which results in decreased AMP-activated protein kinase activity, in Skin, Melanocytes, Cell Line, Tumor (PMID 30555576)
- 2-(4-(2-carboxyethyl)phenethylamino)-5'-N-ethylcarboxamidoadenosine inhibits the reaction [Caffeine inhibits the reaction [[the compound results in increased negative regulation of peptidyl-threonine phosphorylation] which results in decreased AMP-activated protein kinase activity]], in Skin, Melanocytes, Cell Line, Tumor (PMID 30555576)
- 5-amino-7-(2-phenylethyl)-2-(2-furyl)pyrazolo(4,3-e)-1,2,4-triazolo(1,5-c)pyrimidine inhibits the reaction [[the compound results in increased negative regulation of peptidyl-threonine phosphorylation] which results in decreased AMP-activated protein kinase activity], in Skin, Melanocytes, Cell Line, Tumor (PMID 30555576)
- Caffeine inhibits the reaction [[the compound results in increased negative regulation of peptidyl-threonine phosphorylation] which results in decreased AMP-activated protein kinase activity], in Skin, Melanocytes, Cell Line, Tumor (PMID 30555576)
- SIRT3 protein promotes the reaction [Caffeine inhibits the reaction [[the compound results in increased negative regulation of peptidyl-threonine phosphorylation] which results in decreased AMP-activated protein kinase activity]], in Skin, Melanocytes, Cell Line, Tumor (PMID 30555576)
- the compound results in decreased arylesterase activity, in Serum (PMID 10232833)
- [the compound results in increased lipoprotein oxidation] which results in decreased arylesterase activity, in Serum (PMID 10232833)
- the compound results in increased glutathione metabolic process, in Skin, Melanocytes, Cell Line, Tumor (PMID 30555576)
- [the compound results in increased glutathione metabolic process] which results in decreased abundance of Glutathione, in Skin, Melanocytes, Cell Line, Tumor (PMID 30555576)
- Caffeine inhibits the reaction [the compound results in increased glutathione metabolic process], in Skin, Melanocytes, Cell Line, Tumor (PMID 30555576)
- Caffeine inhibits the reaction [[the compound results in increased glutathione metabolic process] which results in decreased abundance of Glutathione], in Skin, Melanocytes, Cell Line, Tumor (PMID 30555576)
- Sirolimus inhibits the reaction [the compound results in increased glutathione metabolic process], in Skin, Melanocytes, Cell Line, Tumor (PMID 30555576)
- Sirolimus inhibits the reaction [[the compound results in increased glutathione metabolic process] which results in decreased abundance of Glutathione], in Skin, Melanocytes, Cell Line, Tumor (PMID 30555576)
- the compound results in increased lipid catabolic process, in Plasma (PMID 18096136)
- quercetin 3'-sulfate inhibits the reaction [the compound results in increased lipid catabolic process], in Plasma (PMID 18096136)
- Quercetin inhibits the reaction [the compound results in increased lipid catabolic process], in Plasma (PMID 18096136)
- the compound results in increased lipid oxidation, in Skin, Melanocytes, Cell Line, Tumor (PMID 30555576)
- [the compound results in increased lipid oxidation] which results in increased abundance of 4-hydroxy-2-nonenal, in Skin, Melanocytes, Cell Line, Tumor (PMID 30555576)
- [the compound results in increased lipid oxidation] which results in increased abundance of Malondialdehyde, in Skin, Melanocytes, Cell Line, Tumor (PMID 30555576)
- 3-methyladenine inhibits the reaction [Caffeine inhibits the reaction [the compound results in increased lipid oxidation]], in Skin, Melanocytes, Cell Line, Tumor (PMID 30555576)
- 3-methyladenine inhibits the reaction [Caffeine inhibits the reaction [[the compound results in increased lipid oxidation] which results in increased abundance of 4-hydroxy-2-nonenal]], in Skin, Melanocytes, Cell Line, Tumor (PMID 30555576)
- Caffeine inhibits the reaction [the compound results in increased lipid oxidation], in Skin, Melanocytes, Cell Line, Tumor (PMID 30555576)
- Caffeine inhibits the reaction [[the compound results in increased lipid oxidation] which results in increased abundance of 4-hydroxy-2-nonenal], in Skin, Melanocytes, Cell Line, Tumor (PMID 30555576)
- Caffeine inhibits the reaction [[the compound results in increased lipid oxidation] which results in increased abundance of Malondialdehyde], in Skin, Melanocytes, Cell Line, Tumor (PMID 30555576)
- Sirolimus inhibits the reaction [the compound results in increased lipid oxidation], in Skin, Melanocytes, Cell Line, Tumor (PMID 30555576)
- Sirolimus inhibits the reaction [[the compound results in increased lipid oxidation] which results in increased abundance of 4-hydroxy-2-nonenal], in Skin, Melanocytes, Cell Line, Tumor (PMID 30555576)
- Sirolimus inhibits the reaction [[the compound results in increased lipid oxidation] which results in increased abundance of Malondialdehyde], in Skin, Melanocytes, Cell Line, Tumor (PMID 30555576)
- the compound results in increased lipoprotein oxidation, in Serum (PMID 10232833)
- PON1 protein inhibits the reaction [the compound results in increased lipoprotein oxidation], in Serum (PMID 10232833)
- the compound results in increased membrane lipid catabolic process, in Keratinocytes, Cell Line (PMID 23712098)
- lucidone inhibits the reaction [the compound results in increased membrane lipid catabolic process], in Keratinocytes, Cell Line (PMID 23712098)
- the compound results in increased negative regulation of cell population proliferation, in Skin, Melanocytes, Cell Line, Tumor (PMID 30555576)
- Acetylcysteine inhibits the reaction [the compound results in increased negative regulation of cell population proliferation], in Skin, Melanocytes, Cell Line, Tumor (PMID 30555576)
- the compound results in increased negative regulation of G2/M transition of mitotic cell cycle, in Skin, Melanocytes, Cell Line, Tumor (PMID 30555576)
- the compound results in increased negative regulation of peptidyl-threonine phosphorylation, in Skin, Melanocytes, Cell Line, Tumor (PMID 30555576)
- 2-(4-(2-carboxyethyl)phenethylamino)-5'-N-ethylcarboxamidoadenosine inhibits the reaction [Caffeine inhibits the reaction [the compound results in increased negative regulation of peptidyl-threonine phosphorylation]], in Skin, Melanocytes, Cell Line, Tumor (PMID 30555576)
- 5-amino-7-(2-phenylethyl)-2-(2-furyl)pyrazolo(4,3-e)-1,2,4-triazolo(1,5-c)pyrimidine inhibits the reaction [the compound results in increased negative regulation of peptidyl-threonine phosphorylation], in Skin, Melanocytes, Cell Line, Tumor (PMID 30555576)
- Caffeine inhibits the reaction [the compound results in increased negative regulation of peptidyl-threonine phosphorylation], in Skin, Melanocytes, Cell Line, Tumor (PMID 30555576)
- SIRT3 protein promotes the reaction [Caffeine inhibits the reaction [the compound results in increased negative regulation of peptidyl-threonine phosphorylation]], in Skin, Melanocytes, Cell Line, Tumor (PMID 30555576)
- the compound results in increased oxidative stress-induced premature senescence, in Skin, Melanocytes, Cell Line, Tumor (PMID 30555576)
- the compound results in increased oxidative stress-induced premature senescence, in Skin, Keratinocytes, Cells, Cultured (PMID 30555576)
- [the compound results in increased oxidative stress-induced premature senescence] which results in increased expression of GLB1 protein, in Skin, Melanocytes, Cell Line, Tumor (PMID 30555576)
- [the compound results in increased oxidative stress-induced premature senescence] which results in increased expression of GLB1 protein, in Skin, Keratinocytes, Cells, Cultured (PMID 30555576)
- [the compound results in increased oxidative stress-induced premature senescence] which results in increased siRNA-independent facultative heterochromatin formation, in Skin, Melanocytes, Cell Line, Tumor (PMID 30555576)
- 2-(4-(2-carboxyethyl)phenethylamino)-5'-N-ethylcarboxamidoadenosine inhibits the reaction [Caffeine inhibits the reaction [the compound results in increased oxidative stress-induced premature senescence]], in Skin, Melanocytes, Cell Line, Tumor (PMID 30555576)
- 2-(4-(2-carboxyethyl)phenethylamino)-5'-N-ethylcarboxamidoadenosine inhibits the reaction [Caffeine inhibits the reaction [[the compound results in increased oxidative stress-induced premature senescence] which results in increased siRNA-independent facultative heterochromatin formation]], in Skin, Melanocytes, Cell Line, Tumor (PMID 30555576)
- 3-methyladenine inhibits the reaction [Caffeine inhibits the reaction [the compound results in increased oxidative stress-induced premature senescence]], in Skin, Melanocytes, Cell Line, Tumor (PMID 30555576)
- 3-methyladenine inhibits the reaction [Caffeine inhibits the reaction [the compound results in increased oxidative stress-induced premature senescence]], in Skin, Keratinocytes, Cells, Cultured (PMID 30555576)
- 3-methyladenine inhibits the reaction [Caffeine inhibits the reaction [[the compound results in increased oxidative stress-induced premature senescence] which results in increased expression of GLB1 protein]], in Skin, Melanocytes, Cell Line, Tumor (PMID 30555576)
- 3-methyladenine inhibits the reaction [Caffeine inhibits the reaction [[the compound results in increased oxidative stress-induced premature senescence] which results in increased expression of GLB1 protein]], in Skin, Keratinocytes, Cells, Cultured (PMID 30555576)
- 3-methyladenine inhibits the reaction [Caffeine inhibits the reaction [[the compound results in increased oxidative stress-induced premature senescence] which results in increased siRNA-independent facultative heterochromatin formation]], in Skin, Melanocytes, Cell Line, Tumor (PMID 30555576)
- 5-amino-7-(2-phenylethyl)-2-(2-furyl)pyrazolo(4,3-e)-1,2,4-triazolo(1,5-c)pyrimidine inhibits the reaction [the compound results in increased oxidative stress-induced premature senescence], in Skin, Melanocytes, Cell Line, Tumor (PMID 30555576)
- 5-amino-7-(2-phenylethyl)-2-(2-furyl)pyrazolo(4,3-e)-1,2,4-triazolo(1,5-c)pyrimidine inhibits the reaction [[the compound results in increased oxidative stress-induced premature senescence] which results in increased siRNA-independent facultative heterochromatin formation], in Skin, Melanocytes, Cell Line, Tumor (PMID 30555576)
- Acetylcysteine inhibits the reaction [the compound results in increased oxidative stress-induced premature senescence], in Skin, Melanocytes, Cell Line, Tumor (PMID 30555576)
- Acetylcysteine inhibits the reaction [[the compound results in increased oxidative stress-induced premature senescence] which results in increased expression of GLB1 protein], in Skin, Melanocytes, Cell Line, Tumor (PMID 30555576)
- Acetylcysteine inhibits the reaction [[the compound results in increased oxidative stress-induced premature senescence] which results in increased siRNA-independent facultative heterochromatin formation], in Skin, Melanocytes, Cell Line, Tumor (PMID 30555576)
- ADORA2A protein promotes the reaction [the compound results in increased oxidative stress-induced premature senescence], in Skin, Melanocytes, Cell Line, Tumor (PMID 30555576)
- ADORA2A protein promotes the reaction [[the compound results in increased oxidative stress-induced premature senescence] which results in increased expression of GLB1 protein], in Skin, Melanocytes, Cell Line, Tumor (PMID 30555576)
- BECN1 promotes the reaction [Caffeine inhibits the reaction [the compound results in increased oxidative stress-induced premature senescence]], in HeLa Cells (PMID 30555576)
- BECN1 promotes the reaction [Caffeine inhibits the reaction [[the compound results in increased oxidative stress-induced premature senescence] which results in increased expression of GLB1 protein]], in HeLa Cells (PMID 30555576)
- Caffeine inhibits the reaction [the compound results in increased oxidative stress-induced premature senescence], in Skin, Melanocytes, Cell Line, Tumor (PMID 30555576)
- Caffeine inhibits the reaction [the compound results in increased oxidative stress-induced premature senescence], in Skin, Keratinocytes, Cells, Cultured (PMID 30555576)
- Caffeine inhibits the reaction [[the compound results in increased oxidative stress-induced premature senescence] which results in increased expression of GLB1 protein], in Skin, Melanocytes, Cell Line, Tumor (PMID 30555576)
- Caffeine inhibits the reaction [[the compound results in increased oxidative stress-induced premature senescence] which results in increased expression of GLB1 protein], in Skin, Keratinocytes, Cells, Cultured (PMID 30555576)
- Caffeine inhibits the reaction [[the compound results in increased oxidative stress-induced premature senescence] which results in increased siRNA-independent facultative heterochromatin formation], in Skin, Melanocytes, Cell Line, Tumor (PMID 30555576)
- Sirolimus inhibits the reaction [the compound results in increased oxidative stress-induced premature senescence], in Skin, Melanocytes, Cell Line, Tumor (PMID 30555576)
- Sirolimus inhibits the reaction [the compound results in increased oxidative stress-induced premature senescence], in Skin, Keratinocytes, Cells, Cultured (PMID 30555576)
- Sirolimus inhibits the reaction [[the compound results in increased oxidative stress-induced premature senescence] which results in increased expression of GLB1 protein], in Skin, Melanocytes, Cell Line, Tumor (PMID 30555576)
- Sirolimus inhibits the reaction [[the compound results in increased oxidative stress-induced premature senescence] which results in increased expression of GLB1 protein], in Skin, Keratinocytes, Cells, Cultured (PMID 30555576)
- Sirolimus inhibits the reaction [[the compound results in increased oxidative stress-induced premature senescence] which results in increased siRNA-independent facultative heterochromatin formation], in Skin, Melanocytes, Cell Line, Tumor (PMID 30555576)
- the compound results in increased positive regulation of apoptotic process, in Skin, Melanocytes, Cell Line, Tumor (PMID 30555576)
- the compound affects positive regulation of cell death, in Keratinocytes, Cell Line (PMID 23712098)
- lucidone inhibits the reaction [the compound affects positive regulation of cell death], in Keratinocytes, Cell Line (PMID 23712098)
- the compound affects positive regulation of cellular response to oxidative stress, in Keratinocytes, Cell Line (PMID 23712098)
- [lucidone co-treated with the compound] affects positive regulation of DNA-templated transcription, in Keratinocytes, Cell Line (PMID 23712098)
- the compound affects positive regulation of I-kappaB kinase/NF-kappaB signaling, in Keratinocytes, Cell Line (PMID 23712098)
- lucidone inhibits the reaction [the compound affects positive regulation of I-kappaB kinase/NF-kappaB signaling], in Keratinocytes, Cell Line (PMID 23712098)
- the compound affects positive regulation of NF-kappaB transcription factor activity, in Keratinocytes, Cell Line (PMID 23712098)
- lucidone inhibits the reaction [the compound affects positive regulation of NF-kappaB transcription factor activity], in Keratinocytes, Cell Line (PMID 23712098)
- the compound results in increased positive regulation of protein import into nucleus, in Endothelial Cells, Cell Line (PMID 28264691, 30081072)
- [the compound results in increased positive regulation of protein import into nucleus] which affects the localization of NFE2L2 protein, in Endothelial Cells, Cell Line (PMID 28264691, 30081072)
- the compound results in increased positive regulation of reactive oxygen species biosynthetic process, in Skin, Melanocytes, Cell Line, Tumor (PMID 30555576)
- Acetylcysteine inhibits the reaction [the compound results in increased positive regulation of reactive oxygen species biosynthetic process], in Skin, Melanocytes, Cell Line, Tumor (PMID 30555576)
- Caffeine inhibits the reaction [the compound results in increased positive regulation of reactive oxygen species biosynthetic process], in Skin, Melanocytes, Cell Line, Tumor (PMID 30555576)
- the compound affects positive regulation of reactive oxygen species metabolic process, in Keratinocytes, Cell Line (PMID 23712098)
- lucidone inhibits the reaction [the compound affects positive regulation of reactive oxygen species metabolic process], in Keratinocytes, Cell Line (PMID 23712098)
- the compound results in increased protein oxidation, in Skin, Melanocytes, Cell Line, Tumor (PMID 30555576)
- Caffeine inhibits the reaction [the compound results in increased protein oxidation], in Skin, Melanocytes, Cell Line, Tumor (PMID 30555576)
- Sirolimus inhibits the reaction [the compound results in increased protein oxidation], in Skin, Melanocytes, Cell Line, Tumor (PMID 30555576)
- the compound results in increased reactive oxygen species biosynthetic process, in Human Umbilical Vein Endothelial Cells (PMID 25655391)
- the compound results in increased reactive oxygen species biosynthetic process, in Neurons, Cell Line, Tumor (PMID 30905860)
- aspalathin inhibits the reaction [the compound results in increased reactive oxygen species biosynthetic process], in Human Umbilical Vein Endothelial Cells (PMID 25655391)
- catalase-polyethylene glycol inhibits the reaction [the compound results in increased reactive oxygen species biosynthetic process], in Human Umbilical Vein Endothelial Cells (PMID 25655391)
- nothofagin inhibits the reaction [the compound results in increased reactive oxygen species biosynthetic process], in Human Umbilical Vein Endothelial Cells (PMID 25655391)
- the compound affects reactive oxygen species metabolic process, in MCF-7 Cells, Intracellular Space (PMID 34953865)
- the compound affects reactive oxygen species metabolic process, in Breast, Cell Line, Tumor, Intracellular Space (PMID 34953865)
- [the compound affects reactive oxygen species metabolic process] which results in increased abundance of Reactive Oxygen Species, in MCF-7 Cells, Intracellular Space (PMID 34953865)
- [the compound affects reactive oxygen species metabolic process] which results in increased abundance of Reactive Oxygen Species, in Breast, Cell Line, Tumor, Intracellular Space (PMID 34953865)

Compound: 2,2'-azobis(2-amidinopropane) (MeSH C046728)
